# Tryptophan Metabolism (SMP0000835, PW000815)

Organism: Escherichia coli
Category: Metabolite Pathway / Metabolic

## Description
The biosynthesis of L-tryptophan begins with L-glutamine interacting with a chorismate through a anthranilate synthase which results in a L-glutamic acid, a pyruvic acid, a hydrogen ion and a 2-aminobenzoic acid. The aminobenzoic acid interacts with a phosphoribosyl pyrophosphate through an anthranilate synthase component II resulting in a pyrophosphate and a N-(5-phosphoribosyl)-anthranilate. The latter compound is then metabolized by an indole-3-glycerol phosphate synthase / phosphoribosylanthranilate isomerase resulting in a 1-(o-carboxyphenylamino)-1-deoxyribulose 5'-phosphate. This compound then interacts with a hydrogen ion through a indole-3-glycerol phosphate synthase / phosphoribosylanthranilate isomerase resulting in the release of carbon dioxide, a water molecule and a (1S,2R)-1-C-(indol-3-yl)glycerol 3-phosphate. The latter compound then interacts with a D-glyceraldehyde 3-phosphate and an Indole. The indole interacts with an L-serine through a tryptophan synthase, β subunit dimer resulting in a water molecule and an L-tryptophan. The metabolism of L-tryptophan starts with L-tryptophan being dehydrogenated by a tryptophanase / L-cysteine desulfhydrase resulting in the release of a hydrogen ion, an Indole and a 2-aminoacrylic acid. The latter compound is isomerized into a 2-iminopropanoate. This compound then interacts with a water molecule and a hydrogen ion spontaneously resulting in the release of an Ammonium and a pyruvic acid. The pyruvic acid then interacts with a coenzyme A through a NAD driven pyruvate dehydrogenase complex resulting in the release of a NADH, a carbon dioxide and an Acetyl-CoA

## Steps
1. L-Glutamine + Chorismate => L-Glutamic acid + Hydrogen Ion + Pyruvic acid + 2-Aminobenzoic acid; enzyme: anthranilate synthase (trpE, trpD); EC 4.1.3.27
2. Coenzyme A + Pyruvic acid + NAD => NADH + Carbon dioxide + Acetyl-CoA; enzyme: Pyruvate dehydrogenase complex; EC 1.2.4.1
3. 2-Aminobenzoic acid + Phosphoribosyl pyrophosphate => N-(5-phosphoribosyl)-anthranilate + Pyrophosphate; enzyme: Anthranilate synthase component II (trpD); EC 4.1.3.27
4. N-(5-phosphoribosyl)-anthranilate => 1-(o-carboxyphenylamino)-1'-deoxyribulose 5'-phosphate; enzyme: Tryptophan biosynthesis protein trpCF (trpC); EC 4.1.1.48
5. Hydrogen Ion + 1-(o-carboxyphenylamino)-1'-deoxyribulose 5'-phosphate => Water + Carbon dioxide + (1S,2R)-1-C-(indol-3-yl)glycerol 3-phosphate; enzyme: Tryptophan biosynthesis protein trpCF (trpC)
6. (1S,2R)-1-C-(indol-3-yl)glycerol 3-phosphate => D-Glyceraldehyde 3-phosphate + Indole; enzyme: Tryptophan synthase alpha chain (trpA); EC 4.2.1.20
7. L-Serine + Indole => Water + L-Tryptophan; enzyme: tryptophan synthase, β subunit dimer (trpB); EC 4.2.1.20
8. L-Tryptophan => Hydrogen Ion + 2-Aminoacrylic acid + Indole; enzyme: tryptophanase / L-cysteine desulfhydrase (tnaA); EC 4.1.99.1
9. 2-Aminoacrylic acid => 2-iminopropanoate; spontaneous
10. Water + 2-iminopropanoate + Hydrogen Ion => Ammonium + Pyruvic acid; spontaneous

## Linked pathways
tRNA Charging 2 (SMP0000824) via L-Tryptophan; TCA Cycle (SMP0000802) via Acetyl-CoA; D-Glutamine and D-Glutamate Metabolism (SMP0000792) via L-Glutamine

## Proteins
Tryptophan biosynthesis protein trpCF (trpC, P00909); Anthranilate synthase component II (trpD, P00904); Anthranilate synthase component 1 (trpE, P00895); Tryptophan synthase beta chain (trpB, P0A879); Tryptophan synthase alpha chain (trpA, P0A877); Tryptophanase (tnaA, P0A853)

## Metabolites
(1S,2R)-1-C-(indol-3-yl)glycerol 3-phosphate; 1-(o-carboxyphenylamino)-1'-deoxyribulose 5'-phosphate; 2-Aminoacrylic acid; 2-Aminobenzoic acid; 2-iminopropanoate; Acetyl-CoA; Ammonium; Carbon dioxide; Chorismate; Coenzyme A; D-Glyceraldehyde 3-phosphate; Hydrogen Ion; Indole; L-Glutamic acid; L-Glutamine; L-Serine; L-Tryptophan; N-(5-phosphoribosyl)-anthranilate; NAD; NADH; Phosphoribosyl pyrophosphate; Pyrophosphate; Pyruvic acid; Water

## References
PMID 7727401, PMID 6305961, PMID 1899028, PMID 9852024, PMID 12966138, PMID 15262409, PMID 17601995, PMID 1917834, PMID 7038627, PMID 7021857, PMID 9097039, PMID 6283099, PMID 7007653, PMID 6355484, PMID 4863752, PMID 388433, PMID 1309752, PMID 8095913, PMID 6268608, PMID 2502187, PMID 7686882, PMID 2129526